Receptor: PCDHGC4
Organism: Homo sapiens
Protein name: Protocadherin gamma-C4

Ligands in cell-cell communication lists:
- PCDHA10 (Protocadherin alpha-10): listed by NicheNet v2
- PCDHA2 (Protocadherin alpha-2): listed by NicheNet v2
- PCDHGC4 (Protocadherin gamma-C4): listed by CellChatDB v2; PCDH signalling; cell-cell contact; PMID 35253643, 32694982